RHEA:51732: glandicoline B + S-adenosyl-L-methionine = meleagrin + S-adenosyl-L-homocysteine + H(+)

Left side:
- glandicoline B: CHEBI:134347; formula C22H21N5O4, charge 0; SMILES C=CC(C)(C)[C@]12C=C(O)C(=O)N3/C(=C/c4c[nH]cn4)C(=O)N[C@@]31N(O)c1ccccc12
- S-adenosyl-L-methionine [S-adenosyl-L-methionine zwitterion]: CHEBI:59789; formula C15H23N6O5S, charge 1; SMILES C[S+](CC[C@H]([NH3+])C(=O)[O-])C[C@H]1O[C@@H](n2cnc3c(N)ncnc32)[C@H](O)[C@@H]1O
Right side:
- meleagrin [meleagrine]: CHEBI:70399; formula C23H23N5O4, charge 0; SMILES C=CC(C)(C)[C@]12C=C(O)C(=O)N3/C(=C/c4c[nH]cn4)C(=O)N[C@@]31N(OC)c1ccccc12
- S-adenosyl-L-homocysteine [S-adenosyl-L-homocysteine zwitterion]: CHEBI:57856; formula C14H20N6O5S, charge 0; SMILES Nc1ncnc2c1ncn2[C@@H]1O[C@H](CSCC[C@H]([NH3+])C(=O)[O-])[C@@H](O)[C@H]1O
- H(+) [hydron]: CHEBI:15378; formula H, charge 1; SMILES [H+]
Reaction SMILES (left to right): C=CC(C)(C)[C@]12C=C(O)C(=O)N3/C(=C/C4=CNC=N4)C(=O)N[C@@]31N(O)C1=C2C=CC=C1.C[S+](CC[C@H]([NH3+])C(=O)[O-])C[C@H]1O[C@@H](N2C=NC3=C2N=CN=C3N)[C@H](O)[C@@H]1O>>C=CC(C)(C)[C@]12C=C(O)C(=O)N3/C(=C/C4=CNC=N4)C(=O)N[C@@]31N(OC)C1=C2C=CC=C1.NC1=NC=NC2=C1N=CN2[C@@H]1O[C@H](CSCC[C@H]([NH3+])C(=O)[O-])[C@@H](O)[C@H]1O.[H+]
Status: approved, chemically balanced.
Cross-references: MetaCyc RXN-16145

Enzymes curated in Swiss-Prot (1 proteins, 1 organisms):
- Penicillium rubens (strain ATCC 28089 / DSM 1075 / NRRL 1951 / Wisconsin 54-1255) (Penicillium chrysogenum): roqN, Glandicoline B O-methyltransferase roqN (B6HJU2; experimental; PMID:22118684)

Literature: PMID:23776469, PMID:22118684
